Loira2012_MetabolicNetwork_Y.lipolytica (BioModels MODEL1111190000): Reactions with no subsystem (part 4 of 7)
Organism: Yarrowia lipolytica
1296 reactions and 631 genes.

531. palmitoyl transferase for SNarE YDR468C
   palmitoyl-CoA + TLG1 <=> palmitoylated YDR468C  (cytoplasm)
   Genes: YALI0B01606g and YALI0B05786g

532. palmitoyl-CoA desaturase (n-C16:0CoA -> n-C16:1CoA)
   H+ + NADPH + oxygen + palmitoyl-CoA => hexadec-2-enoyl-CoA + NADP(+) + 2 H2O  (cytoplasm)
   Genes: YALI0C05951g

533. fatty-acid--CoA ligase (hexadecenoate)
   ATP + CoA + palmitoleate <=> AMP + pyrophosphate + hexadec-2-enoyl-CoA  (cytoplasm)
   Genes: YALI0D17864g

534. palmitoylation of chs3p
   palmitoyl-CoA + CHS3 <=> palmitoylated YBR023C  (cytoplasm)
   Genes: YALI0D26345g and YALI0C24354g

535. glycylpeptide N-tetradecanoyltransferase
   glycylpeptide + myristoyl-CoA => CoA + H+ + N-tetradecanoylglycylpeptide  (cytoplasm)
   Genes: YALI0E01078g

536. myristicoyl-CoA desaturase (n-C14:0CoA -> n-C14:1CoA)
   H+ + myristoyl-CoA + NADPH + oxygen => NADP(+) + tetradecenoyl-CoA + 2 H2O  (cytoplasm)

537. fatty-acid--CoA ligase (tetradecenoate)
   ATP + CoA + myristoleate <=> AMP + pyrophosphate + tetradecenoyl-CoA  (cytoplasm)
   Genes: YALI0D17864g

538. homoserine O-trans-acetylase
   acetyl-CoA + L-homoserine <=> CoA + O-acetyl-L-homoserine  (cytoplasm)
   Genes: YALI0E00836g

539. O-acetylhomoserine (thiol)-lyase
   methanethiol + O-acetyl-L-homoserine => acetate + H+ + L-methionine  (cytoplasm)
   Genes: YALI0D25168g

540. O-acetylhomoserine (thiol)-lyase
   hydrogen sulfide + O-acetyl-L-homoserine => acetate + H+ + L-homocysteine  (cytoplasm)
   Genes: YALI0D25168g

541. NatC acetylation
   acetyl-CoA + protein with N-terminal(Met-Glu) <=> CoA + acetylated protein with terminal(Met-Glu)  (cytoplasm)
   Genes: YALI0F08591g and YALI0C11539g

542. NatC acetylation
   acetyl-CoA + protein with N-terminal(Met-Ile) <=> CoA + acetylated protein with terminal(Met-Ile)  (cytoplasm)
   Genes: YALI0F08591g and YALI0C11539g

543. NatC acetylation
   acetyl-CoA + protein with N-terminal(Met-Leu) <=> CoA + acetylated protein with terminal(Met-Leu)  (cytoplasm)
   Genes: YALI0F08591g and YALI0C11539g

544. NatC acetylation
   acetyl-CoA + protein with N-terminal(Met-Trp) <=> CoA + acetylated protein with terminal(Met-Trp)  (cytoplasm)
   Genes: YALI0F08591g and YALI0C11539g

545. NatC acetylation
   acetyl-CoA + protein with N-terminal(Met-Phe) <=> CoA + acetylated protein with terminal(Met-Phe)  (cytoplasm)
   Genes: YALI0F08591g and YALI0C11539g

546. L-2-amino-3-oxobutanoate decarboxylation (spontaneous)
   H+ + L-2-amino-3-oxobutanoate => aminoacetone + CO2  (cytoplasm)

547. Aminoacetone:oxygen oxidoreductase(deaminating)(flavin-containing)
   aminoacetone + oxygen + H2O => ammonium + hydrogen peroxide + methylglyoxal  (cytoplasm)

548. L-aminoadipate-semialdehyde dehydrogenase (NADH)
   ATP + H+ + L-2-aminoadipate(2-) + NADH => AMP + pyrophosphate + L-allysine + NAD  (cytoplasm)
   Genes: YALI0E06457g and YALI0E09306g

549. L-aminoadipate-semialdehyde dehydrogenase (NADPH)
   ATP + H+ + L-2-aminoadipate(2-) + NADPH => AMP + pyrophosphate + L-allysine + NADP(+)  (cytoplasm)
   Genes: YALI0E06457g and YALI0E09306g

550. fatty acid synthase (n-C18:0)
   3 H+ + malonyl-CoA + 2 NADPH + palmitate => CO2 + CoA + 2 NADP(+) + stearate + H2O  (cytoplasm)
   Genes: YALI0E23185g and YALI0B15059g and YALI0C11407g and YALI0B19382g

551. fatty acid synthase (n-C24:0), lumped reaction
   9 H+ + 3 malonyl-CoA + 6 NADPH + stearate => 3 CO2 + 3 CoA + lignoceric acid + 6 NADP(+) + 3 H2O  (cytoplasm)
   Genes: YALI0A04983g and YALI0B20196g

552. fatty acid synthase (n-C26:0)
   3 H+ + lignoceric acid + malonyl-CoA + 2 NADPH => CO2 + cerotate + CoA + 2 NADP(+) + H2O  (cytoplasm)
   Genes: YALI0A04983g and YALI0B20196g

553. fatty-acyl-ACP hydrolase
   stearoyl-[acyl-carrier protein] + H2O <=> H+ + stearate + acyl-carrier protein  (cytoplasm)
   Genes: YALI0B15059g and YALI0B19382g

554. fatty-acyl-ACP hydrolase
   lauroyl-[acyl-carrier protein] + H2O <=> H+ + laurate + acyl-carrier protein  (cytoplasm)
   Genes: YALI0B15059g and YALI0B19382g

555. fatty acid synthase (n-C14:1)
   4 H+ + laurate + malonyl-CoA + 3 NADPH + oxygen => CO2 + CoA + myristoleate + 3 NADP(+) + 3 H2O  (cytoplasm)
   Genes: YALI0B20196g

556. fatty-acyl-ACP hydrolase
   (Z)-tetradec-7-enoyl-[acyl-carrier protein] + H2O <=> H+ + myristoleate + acyl-carrier protein  (cytoplasm)
   Genes: YALI0B15059g and YALI0B19382g

557. fatty-acyl-ACP hydrolase
   myristoyl-[acyl-carrier protein] + H2O <=> H+ + myristate + acyl-carrier protein  (cytoplasm)
   Genes: YALI0B15059g and YALI0B19382g

558. fatty acid synthase (n-C16:1)
   4 H+ + malonyl-CoA + myristate + 3 NADPH + oxygen => CO2 + CoA + 3 NADP(+) + palmitoleate + 3 H2O  (cytoplasm)
   Genes: YALI0B20196g

559. fatty-acyl-ACP hydrolase
   cis-palmitoleoyl-[acyl-carrier protein] + H2O <=> H+ + palmitoleate + acyl-carrier protein  (cytoplasm)
   Genes: YALI0B15059g and YALI0B19382g

560. fatty-acyl-ACP hydrolase
   palmitoyl-[acyl-carrier protein] + H2O <=> H+ + palmitate + acyl-carrier protein  (cytoplasm)
   Genes: YALI0B15059g and YALI0B19382g

561. fatty acid synthase (n-C18:1)
   4 H+ + malonyl-CoA + 3 NADPH + oxygen + palmitate => CO2 + CoA + 3 NADP(+) + oleate + 3 H2O  (cytoplasm)
   Genes: YALI0B20196g

562. fatty-acyl-ACP hydrolase
   cis-vaccenoyl-[acyl-carrier protein] + H2O <=> H+ + oleate + acyl-carrier protein  (cytoplasm)
   Genes: YALI0B15059g and YALI0B19382g

563. fatty-acyl-ACP hydrolase
   octadec-9-ynoyl-[acyl-carrier protein] + H2O <=> H+ + linoleic acid + acyl-carrier protein  (cytoplasm)
   Genes: YALI0B15059g and YALI0B19382g

564. malonyl-CoA-ACP transacylase
   malonyl-CoA + acyl-carrier protein <=> carboxyacetyl-[acyl-carrier protein] + CoA  (cytoplasm)
   Genes: YALI0B15059g and YALI0B19382g

565. hexadecane dehydrogenase
   hexadecane <=> palmitate  (cytoplasm)
   Genes: YALI0E25982g and (YALI0D25630g or YALI0E17787g or YALI0A16379g or YALI0A15147g) and YALI0F04444g

566. isa short-chain fatty acid
   decanoate => short-chain fatty acid  (cytoplasm)

567. decane dehydrogenase
   decane <=> decanoate  (cytoplasm)
   Genes: YALI0E25982g and (YALI0D25630g or YALI0E17787g or YALI0A16379g or YALI0A15147g) and YALI0F04444g

568. 5,10-methylenetetrahydrofolatereductase (NADPH)
   5,10-methylenetetrahydrofolate(2-) + 2 H+ + NADPH => 5-methyltetrahydrofolate(2-) + NADP(+)  (cytoplasm)
   Genes: YALI0B00572g

569. methylenetetrahydrofolate dehydrogenase (NAD)
   5,10-methylenetetrahydrofolate(2-) + NAD => 5,10-methenyl-THF + NADH  (cytoplasm)
   Genes: YALI0B12078g

570. inosine monophosphate cyclohydrolase
   phosphoribosyl-formamido-carboxamide <=> IMP + H2O  (cytoplasm)
   Genes: YALI0D24409g

571. 3',5'-cyclic-nucleotide phosphodiesterase
   3',5'-cyclic IMP + H2O => H+ + IMP  (cytoplasm)
   Genes: YALI0A08041g

572. 3',5'-cyclic-nucleotide phosphodiesterase
   3',5'-cyclic GMP + H2O => GMP + H+  (cytoplasm)
   Genes: YALI0A08041g

573. 3',5'-cyclic-nucleotide phosphodiesterase
   3',5'-cyclic CMP + H2O => CMP + H+  (cytoplasm)
   Genes: YALI0A08041g

574. 3-(4-hydroxyphenyl-)lactate formation
   3-(4-hydroxyphenyl)pyruvate + H+ + NADH => 3-(4-hydroxyphenyl)lactate + NAD  (mitochondrion)

575. 4-hydroxycinnamate formation
   3-(4-hydroxyphenyl)lactate => trans-4-coumarate + H2O  (mitochondrion)

576. coumaroyl-CoA formation
   ATP + CoA + trans-4-coumarate => 4-coumaroyl-CoA + AMP + pyrophosphate  (mitochondrion)

577. 4-hydroxybenzoyl-CoA formation
   4-coumaroyl-CoA + CoA + NAD + H2O => 4-hydroxybenzoyl-CoA + acetyl-CoA + H+ + NADH  (mitochondrion)

578. 4-hydroxybenzoate formation
   4-hydroxybenzoyl-CoA + H2O => 4-hydroxybenzoate + CoA + H+  (mitochondrion)

579. hydroxybenzoate octaprenyltransferase
   4-hydroxybenzoate + hexaprenyl diphosphate => 3-hexaprenyl-4-hydroxybenzoic acid + pyrophosphate  (mitochondrion)
   Genes: YALI0F05610g

580. 3-hexaprenyl-4,5-dihydroxybenzoate hydroxylase
   3-hexaprenyl-4-hydroxybenzoic acid + 0.5 oxygen => 3-hexaprenyl-4,5-dihydroxybenzoic acid  (cytoplasm)

581. 3-hydroxyacyl-CoA dehydrogenase (3-oxodecanoyl-CoA)
   3-oxodecanoyl-CoA + H+ + NADH <=> (S)-3-hydroxydecanoyl-CoA + NAD  (peroxisome)
   Genes: YALI0E15378g

582. 3-hydroxyacyl-CoA dehydratase (3-hydroxydecanoyl-CoA)
   (S)-3-hydroxydecanoyl-CoA <=> trans-dec-2-enoyl-CoA + H2O  (peroxisome)
   Genes: YALI0E15378g

583. 3-hydroxyacyl-CoA dehydrogenase (3-oxodecanoyl-CoA)
   3-oxolauroyl-CoA + H+ + NADH <=> (S)-3-hydroxylauroyl-CoA + NAD  (peroxisome)
   Genes: YALI0E15378g

584. 3-hydroxyacyl-CoA dehydratase (3-hydroxydodecanoyl-CoA)
   (S)-3-hydroxylauroyl-CoA <=> trans-dodec-2-enoyl-CoA + H2O  (peroxisome)
   Genes: YALI0E15378g

585. 3-hydroxyacyl-CoA dehydrogenase (3-oxohexadecanoyl-CoA)
   3-oxopalmitoyl-CoA + H+ + NADH <=> (S)-3-hydroxypalmitoyl-CoA + NAD  (peroxisome)
   Genes: YALI0E15378g

586. 3-hydroxyacyl-CoA dehydratase (3-hydroxyhexadecanoyl-CoA)
   (S)-3-hydroxypalmitoyl-CoA <=> hexadec-2-enoyl-CoA + H2O  (peroxisome)
   Genes: YALI0E15378g

587. fatty acid oxidation
   7 CoA + hexadec-2-enoyl-CoA + 7 NAD + NADPH + 7 oxygen + 7 H2O => 8 acetyl-CoA + 6 H+ + 7 hydrogen peroxide + 7 NADH + NADP(+)  (peroxisome)
   Genes: (YALI0C23859g or YALI0D24750g or YALI0E06567g or YALI0E27654g or YALI0E32835g or YALI0F10857g) and YALI0E18568g and YALI0E15378g and YALI0F22121g and YALI0C03003g

588. carnitine O-acetyltransferase
   (R)-carnitine + acetyl-CoA <=> CoA + O-acetylcarnitine  (peroxisome)
   Genes: YALI0B10340g

589. citrate synthase
   acetyl-CoA + oxaloacetate(2-) + H2O => citrate(3-) + CoA + H+  (peroxisome)
   Genes: YALI0E00638g or YALI0E02684g

590. malate synthase
   acetyl-CoA + glyoxylate + H2O => (S)-malate + CoA + H+  (peroxisome)
   Genes: YALI0E15708g

591. malate dehydrogenase
   (S)-malate + NAD <=> H+ + NADH + oxaloacetate(2-)  (peroxisome)
   Genes: YALI0E14190g or YALI0D16753g

592. aspartate transaminase
   2-oxoglutarate + L-aspartate <=> L-glutamate + oxaloacetate(2-)  (peroxisome)
   Genes: YALI0F29337g

593. tyrosine transaminase
   3-(4-hydroxyphenyl)pyruvate + L-glutamate => 2-oxoglutarate + L-tyrosine  (peroxisome)
   Genes: YALI0F29337g

594. L-erythro-4-hydroxyglutamate:2-oxoglutarate aminotransferase
   2-oxoglutarate + erythro-4-hydroxy-L-glutamic acid => 4-hydroxy-2-oxoglutarate(2-) + L-glutamate  (peroxisome)
   Genes: YALI0F29337g

595. fatty acid oxidation (butyryl-CoA)
   CoA + NAD + butyryl-CoA + oxygen + H2O <=> acetyl-CoA + H+ + hydrogen peroxide + NADH  (peroxisome)
   Genes: YALI0E15378g and YALI0E18568g and (YALI0E32835g or YALI0E06567g or YALI0D24750g or YALI0C23859g or YALI0E27654g or YALI0F10857g)

596. isocitrate dehydrogenase (NADP+)
   isocitrate(3-) + NADP(+) => 2-oxoglutarate + CO2 + NADPH  (peroxisome)
   Genes: YALI0F04095g

597. fatty acid oxidation
   7 CoA + hexadec-2-enoyl-CoA + 7 NAD + 6 oxygen + 7 H2O => 8 acetyl-CoA + 7 H+ + 6 hydrogen peroxide + 7 NADH  (peroxisome)
   Genes: (YALI0C23859g or YALI0D24750g or YALI0E06567g or YALI0E27654g or YALI0E32835g or YALI0F10857g) and YALI0E18568g and YALI0E15378g and YALI0F22121g

598. fatty-acid--CoA ligase (hexadecenoate)
   ATP + CoA + palmitoleate <=> AMP + pyrophosphate + hexadec-2-enoyl-CoA  (peroxisome)
   Genes: YALI0D17864g

599. 3-hydroxyacyl-CoA dehydrogenase (3-oxooctadecanoyl-CoA)
   3-oxooctadecanoyl-CoA + H+ + NADH <=> 3-hydroxyoctadecanoyl-CoA + NAD  (peroxisome)
   Genes: YALI0E15378g

600. 3-hydroxyacyl-CoA dehydratase (3-hydroxyoctadecanoyl-CoA)
   3-hydroxyoctadecanoyl-CoA <=> trans-octadec-2-enoyl-CoA + H2O  (peroxisome)
   Genes: YALI0E15378g

601. 3-hydroxyacyl-CoA dehydrogenase (3-oxotetradecanoyl-CoA)
   3-oxotetradecanoyl-CoA + H+ + NADH <=> (S)-3-hydroxytetradecanoyl-CoA + NAD  (peroxisome)
   Genes: YALI0E15378g

602. 3-hydroxyacyl-CoA dehydratase (3-hydroxytetradecanoyl-CoA)
   (S)-3-hydroxytetradecanoyl-CoA <=> trans-tetradec-2-enoyl-CoA + H2O  (peroxisome)
   Genes: YALI0E15378g

603. 3-isopropylmalate dehydratase
   (2R,3S)-3-isopropylmalate <=> 2-isopropylmaleic acid + H2O  (cytoplasm)
   Genes: YALI0B01364g

604. 3-isopropylmalate dehydrogenase
   (2R,3S)-3-isopropylmalate + NAD => (2S)-2-isopropyl-3-oxosuccinate(2-) + H+ + NADH  (cytoplasm)
   Genes: YALI0C00407g

605. 2-oxo-4-methyl-3-carboxypentanoate decarboxylation
   (2S)-2-isopropyl-3-oxosuccinate(2-) + H+ => 4-methyl-2-oxopentanoate + CO2  (cytoplasm)
   Genes: YALI0D01265g

606. 4-hydroxy-L-threonine synthase
   4-(phosphonooxy)-L-threonine + H2O => 4-hydroxy-L-threonine + phosphate  (cytoplasm)
   Genes: YALI0F23221g

607. 4PP-IP5 depyrophosphorylation to IP6
   4-diphospho-1D-myo-inositol pentakisphosphate + H2O <=> 2 H+ + myo-inositol hexakisphosphate + phosphate  (cytoplasm)
   Genes: YALI0B13464g or YALI0A04675g

608. 5-diphosphoinositol-1,2,3,4,6-pentakisphosphate synthase
   ATP + H+ + myo-inositol hexakisphosphate => 5-diphospho-1D-myo-inositol pentakisphosphate + ADP  (cytoplasm)
   Genes: YALI0F14025g

609. 5-diphosphoinositol-1,2,3,4,6-pentakisphosphate diphosphohydrolase
   5-diphospho-1D-myo-inositol pentakisphosphate + H2O => 2 H+ + myo-inositol hexakisphosphate + phosphate  (cytoplasm)
   Genes: YALI0A04675g

610. 6PP-IP5 depyrophosphorylation to IP6
   6-diphospho-1D-myo-inositol pentakisphosphate + H2O <=> 2 H+ + myo-inositol hexakisphosphate + phosphate  (cytoplasm)
   Genes: YALI0B13464g or YALI0A04675g

611. IP6 pyrophosphorylation to 5PP-IP5
   2 H+ + myo-inositol hexakisphosphate + phosphate <=> 5-diphospho-1D-myo-inositol pentakisphosphate + H2O  (cytoplasm)
   Genes: YALI0F14025g

612. 5PP-IP5 pyrophosphorylation to 4,5-PP2-IP4
   5-diphospho-1D-myo-inositol pentakisphosphate + 2 H+ + phosphate <=> 4,5-bis(diphospho)-1D-myo-inositol tetrakisphosphate + H2O  (cytoplasm)
   Genes: YALI0B13464g

613. 4PP-IP5 pyrophosphorylation to 4,5-PP2-IP4
   4-diphospho-1D-myo-inositol pentakisphosphate + 2 H+ + phosphate <=> 4,5-bis(diphospho)-1D-myo-inositol tetrakisphosphate + H2O  (cytoplasm)
   Genes: YALI0F14025g

614. 5PP-IP5 pyrophosphorylation to 5,6-PP2-IP4
   5-diphospho-1D-myo-inositol pentakisphosphate + 2 H+ + phosphate <=> 5,6-bis(diphospho)-1D-myo-inositol tetrakisphosphate + H2O  (cytoplasm)
   Genes: YALI0B13464g

615. 6PP-IP5 pyrophosphorylation to 5,6-PP2-IP4
   6-diphospho-1D-myo-inositol pentakisphosphate + 2 H+ + phosphate <=> 5,6-bis(diphospho)-1D-myo-inositol tetrakisphosphate + H2O  (cytoplasm)
   Genes: YALI0F14025g

616. diphosphoinositol-1,3,4,6-tetrakisphosphate diphosphohydrolase
   5,6-bis(diphospho)-1D-myo-inositol tetrakisphosphate + 3 H2O => 6 H+ + myo-inositol 1,3,4,5,6-pentakisphosphate + 3 phosphate  (cytoplasm)
   Genes: YALI0A04675g

617. diphosphoinositol-1,3,4,6-tetrakisphosphate synthase
   ATP + 5 H+ + myo-inositol 1,3,4,5,6-pentakisphosphate + 2 phosphate => 5,6-bis(diphospho)-1D-myo-inositol tetrakisphosphate + ADP + 2 H2O  (cytoplasm)
   Genes: YALI0F14025g

618. 5'-nucleotidase (AMP)
   AMP + H2O => adenosine + phosphate  (cytoplasm)

619. 5'-nucleotidase (CMP)
   CMP + H2O => cytidine + phosphate  (cytoplasm)
   Genes: YALI0F26785g

620. cytidine deaminase
   cytidine + H+ + H2O => ammonium + uridine  (cytoplasm)
   Genes: YALI0D17072g

621. cytidine kinase (GTP)
   cytidine + GTP => CMP + GDP + H+  (cytoplasm)
   Genes: YALI0E31009g

622. 5'-nucleotidase (dCMP)
   dCMP + H2O => deoxycytidine + phosphate  (cytoplasm)

623. deoxycytidine deaminase
   deoxycytidine + H+ + H2O => 2'-deoxyuridine + ammonium  (cytoplasm)
   Genes: YALI0D17072g

624. 5-formethyltetrahydrofolate cyclo-ligase
   5-formyltetrahydrofolic acid + ATP => 5,10-methenyl-THF + ADP + phosphate  (cytoplasm)
   Genes: YALI0D01309g

625. 5-formyltetrahydrofolate:10-formyltetrahydrofolate isomerase
   5-formyltetrahydrofolic acid + ATP + H2O => 10-formyl-THF + ADP + H+ + phosphate  (cytoplasm)

626. acetyl-CoA acyltransferase (hexadecanoyl-CoA)
   3-oxooctadecanoyl-CoA + CoA => acetyl-CoA + palmitoyl-CoA  (peroxisome)
   Genes: YALI0E18568g

627. acyl-CoA oxidase (hexadecanoyl-CoA)
   oxygen + palmitoyl-CoA => hexadec-2-enoyl-CoA + hydrogen peroxide  (peroxisome)
   Genes: YALI0E32835g or YALI0E06567g or YALI0D24750g or YALI0C23859g or YALI0E27654g or YALI0F10857g

628. fatty-acid--CoA ligase (hexadecanoate)
   ATP + CoA + palmitate <=> AMP + pyrophosphate + palmitoyl-CoA  (peroxisome)
   Genes: YALI0D17864g

629. peroxisomal acyl-CoA thioesterase
   palmitoyl-CoA + H2O => CoA + H+ + palmitate  (peroxisome)
   Genes: YALI0F14729g

630. acetyl-CoA acyltransferase (tetradecanoyl-CoA)
   3-oxopalmitoyl-CoA + CoA => acetyl-CoA + myristoyl-CoA  (peroxisome)
   Genes: YALI0E18568g

631. acyl-CoA oxidase (tetradecanoyl-CoA)
   myristoyl-CoA + oxygen => hydrogen peroxide + trans-tetradec-2-enoyl-CoA  (peroxisome)
   Genes: YALI0E32835g or YALI0E06567g or YALI0D24750g or YALI0C23859g or YALI0E27654g or YALI0F10857g

632. fatty-acid--CoA ligase (tetradecanoate)
   ATP + CoA + myristate <=> AMP + pyrophosphate + myristoyl-CoA  (peroxisome)
   Genes: YALI0D17864g

633. peroxisomal acyl-CoA thioesterase
   myristoyl-CoA + H2O => CoA + H+ + myristate  (peroxisome)
   Genes: YALI0F14729g

634. acetyl-CoA C-acetyltransferase (dodecanoyl)
   3-oxotetradecanoyl-CoA + CoA => acetyl-CoA + lauroyl-CoA  (peroxisome)
   Genes: YALI0E18568g

635. acyl-CoA oxidase (dodecanoyl-CoA)
   lauroyl-CoA + oxygen => hydrogen peroxide + trans-dodec-2-enoyl-CoA  (peroxisome)
   Genes: YALI0E32835g or YALI0E06567g or YALI0D24750g or YALI0C23859g or YALI0E27654g or YALI0F10857g

636. fatty-acid--CoA ligase (dodecanoate)
   ATP + CoA + laurate <=> AMP + pyrophosphate + lauroyl-CoA  (peroxisome)
   Genes: YALI0D17864g

637. peroxisomal acyl-CoA thioesterase
   lauroyl-CoA + H2O => CoA + H+ + laurate  (peroxisome)
   Genes: YALI0F14729g

638. acetyl-CoA C-acetyltransferase (octanoyl-CoA)
   3-oxodecanoyl-CoA + CoA => acetyl-CoA + octanoyl-CoA  (peroxisome)
   Genes: YALI0E18568g

639. fatty acid oxidation (octanoyl-CoA)
   3 CoA + 3 NAD + octanoyl-CoA + 3 oxygen + 3 H2O => 4 acetyl-CoA + 3 H+ + 3 hydrogen peroxide + 3 NADH  (peroxisome)
   Genes: YALI0E15378g and YALI0E18568g and (YALI0E32835g or YALI0E06567g or YALI0D24750g or YALI0C23859g or YALI0E27654g or YALI0F10857g)

640. fatty-acid--CoA ligase (octanoate)
   ATP + CoA + octanoate <=> AMP + pyrophosphate + octanoyl-CoA  (peroxisome)
   Genes: YALI0D17864g

641. peroxisomal acyl-CoA thioesterase
   octanoyl-CoA + H2O => CoA + H+ + octanoate  (peroxisome)
   Genes: YALI0F14729g

642. acetyl-CoA C-acyltransferase (decanoyl-CoA)
   3-oxolauroyl-CoA + CoA => acetyl-CoA + decanoyl-CoA  (peroxisome)
   Genes: YALI0E18568g

643. acyl-CoA oxidase (decanoyl-CoA)
   decanoyl-CoA + oxygen => hydrogen peroxide + trans-dec-2-enoyl-CoA  (peroxisome)
   Genes: YALI0E32835g or YALI0E06567g or YALI0D24750g or YALI0C23859g or YALI0E27654g or YALI0F10857g

644. fatty-acid--CoA ligase (decanoate)
   ATP + CoA + decanoate <=> AMP + decanoyl-CoA + pyrophosphate  (peroxisome)
   Genes: YALI0D17864g

645. peroxisomal acyl-CoA thioesterase
   decanoyl-CoA + H2O => CoA + decanoate + H+  (peroxisome)
   Genes: YALI0F14729g

646. acetyl-CoA synthetase nuclear
   acetate + ATP + CoA <=> acetyl-CoA + AMP + pyrophosphate  (nucleus)
   Genes: YALI0F05962g

647. homocitrate synthase
   2-oxoglutarate + acetyl-CoA + H2O => CoA + H+ + homocitrate(3-)  (nucleus)
   Genes: YALI0F31075g

648. acyl-CoA:sterol acyltransferase
   episterol + oleoyl-CoA <=> CoA + episteryl oleate  (endoplasmic reticulum)
   Genes: YALI0F06578g

649. acyl-CoA:sterol acyltransferase
   fecosterol + oleoyl-CoA <=> CoA + fecosteryl oleate  (endoplasmic reticulum)
   Genes: YALI0F06578g

650. isa fecosterol ester
   fecosteryl oleate => fecosterol ester  (endoplasmic reticulum)

651. acyl-CoA:sterol acyltransferase
   lanosterol + oleoyl-CoA <=> CoA + lanosteryl oleate  (endoplasmic reticulum)
   Genes: YALI0F06578g

652. acyl-CoA:sterol acyltransferase
   oleoyl-CoA + zymosterol <=> CoA + zymosteryl oleate  (endoplasmic reticulum)
   Genes: YALI0F06578g

653. isa zymosterol ester
   zymosteryl oleate => zymosterol ester  (endoplasmic reticulum)

654. acyl-CoA:sterol acyltransferase
   episterol + palmitoleoyl-CoA <=> CoA + episteryl palmitoleate  (endoplasmic reticulum)
   Genes: YALI0F06578g

655. acyl-CoA:sterol acyltransferase
   fecosterol + palmitoleoyl-CoA <=> CoA + fecosteryl palmitoleate  (endoplasmic reticulum)
   Genes: YALI0F06578g

656. isa fecosterol ester
   fecosteryl palmitoleate => fecosterol ester  (endoplasmic reticulum)

657. acyl-CoA:sterol acyltransferase
   lanosterol + palmitoleoyl-CoA <=> CoA + lanosteryl palmitoleate  (endoplasmic reticulum)
   Genes: YALI0F06578g

658. acyl-CoA:sterol acyltransferase
   palmitoleoyl-CoA + zymosterol <=> CoA + zymosteryl palmitoleate  (endoplasmic reticulum)
   Genes: YALI0F06578g

659. isa zymosterol ester
   zymosteryl palmitoleate => zymosterol ester  (endoplasmic reticulum)

660. acyl-protein thioesterase
   YHR005C, myristoylated at G2, palmitoylated at C3 <=> YHR005C, myristoylated at G2  (cytoplasm)
   Genes: YALI0A18337g

661. adenosine monophosphate deaminase
   AMP + H+ + H2O => ammonium + IMP  (cytoplasm)
   Genes: YALI0E11495g

662. adenylate cyclase
   ATP => 3',5'-cyclic AMP + pyrophosphate  (cytoplasm)
   Genes: YALI0B18759g

663. 3',5'-cyclic-nucleotide phosphodiesterase
   3',5'-cyclic AMP + H2O => AMP + H+  (cytoplasm)
   Genes: YALI0E32527g or YALI0A08041g

664. adenylate kinase
   AMP + ATP <=> 2 ADP  (cytoplasm)
   Genes: YALI0B00704g

665. adenylate kinase
   AMP + ATP <=> 2 ADP  (mitochondrion)
   Genes: YALI0F26521g

666. adenylate kinase (GTP)
   AMP + GTP <=> ADP + GDP  (mitochondrion)
   Genes: YALI0F26521g

667. ADP-ribose 2,3-cyclic phosphodiesterase
   2',3'-cyclic AMP + H+ + H2O => adenosine 2'-phosphate  (cytoplasm)
   Genes: YALI0A20295g

668. alcohol dehydrogenase, reverse rxn (acetaldehyde -> ethanol)
   acetaldehyde + H+ + NADH => ethanol + NAD  (mitochondrion)
   Genes: YALI0D01738g or YALI0C06171g or YALI0E12463g or YALI0A15147g or YALI0F25003g or YALI0F08129g or YALI0B08404g or YALI0E19921g or YALI0F29623g

669. aldehyde dehydrogenase (2-methylbutanol, NAD)
   2-methylbutanal + H+ + NADH => 2-methylbutanol + NAD  (mitochondrion)
   Genes: YALI0D01738g or YALI0C06171g or YALI0E12463g or YALI0A15147g or YALI0F25003g or YALI0F08129g or YALI0B08404g or YALI0E19921g or YALI0F29623g

670. aldehyde dehydrogenase (2-phenylethanol, NAD)
   H+ + NADH + phenylacetaldehyde => 2-phenylethanol + NAD  (mitochondrion)
   Genes: YALI0D01738g or YALI0C06171g or YALI0E12463g or YALI0A15147g or YALI0F25003g or YALI0F08129g or YALI0B08404g or YALI0E19921g or YALI0F29623g

671. aldehyde dehydrogenase (acetylaldehyde, NAD)
   acetaldehyde + NAD + H2O => acetate + 2 H+ + NADH  (mitochondrion)
   Genes: YALI0C03025g or YALI0E00264g

672. aldehyde dehydrogenase (indole-3-acetaldehyde, NAD)
   indol-3-ylacetaldehyde + NAD + H2O => 2 H+ + indole-3-acetate + NADH  (mitochondrion)
   Genes: YALI0C03025g or YALI0E00264g

673. aldehyde dehydrogenase (isoamyl alcohol, NAD)
   3-methylbutanal + H+ + NADH => isoamylol + NAD  (mitochondrion)
   Genes: YALI0D01738g or YALI0C06171g or YALI0E12463g or YALI0A15147g or YALI0F25003g or YALI0F08129g or YALI0B08404g or YALI0E19921g or YALI0F29623g

674. aldehyde dehydrogenase (isobutyl alcohol, NAD)
   H+ + isobutyraldehyde + NADH => isobutanol + NAD  (mitochondrion)
   Genes: YALI0D01738g or YALI0C06171g or YALI0E12463g or YALI0A15147g or YALI0F25003g or YALI0F08129g or YALI0B08404g or YALI0E19921g or YALI0F29623g

675. aldehyde dehydrogenase (tryptophol, NAD)
   H+ + indol-3-ylacetaldehyde + NADH => NAD + tryptophol  (mitochondrion)
   Genes: YALI0D01738g or YALI0C06171g or YALI0E12463g or YALI0A15147g or YALI0F25003g or YALI0F08129g or YALI0B08404g or YALI0E19921g or YALI0F29623g

676. allantoinase, reaction
   allantoin + H2O <=> allantoate + H+  (cytoplasm)
   Genes: YALI0F23243g

677. alpha 1,2-mannosyltransferase
   beta-D-mannosyldiacetylchitobiosyldiphosphodolichol + GDP-alpha-D-mannose => alpha-D-mannosyl-beta-D-mannosyldiacetylchitobiosyldiphosphodolichol + GDP + H+  (Golgi)
   Genes: YALI0B01672g or YALI0A06589g

678. alpha,alpha-trehalase
   alpha,alpha-trehalose + H2O => 2 D-glucose  (vacuole)
   Genes: YALI0E07744g

679. alpha-1,2 glucosyltransferase
   D-glucose + glycan G10599 <=> glycan G00008  (endoplasmic reticulum)
   Genes: YALI0B17226g

680. alpha-1,3 mannosyltransferase
   dolichyl D-mannosyl phosphate + glycan G00006 <=> glycan G10595  (endoplasmic reticulum)
   Genes: YALI0E03190g

681. amidase
   4-guanidinobutanamide + H2O => 4-guanidinobutanoic acid + ammonium  (cytoplasm)
   Genes: YALI0F23441g

682. Aminobutyraldehyde dehydrogenase
   4-aminobutanal + NAD + H2O => gamma-aminobutyrate + 2 H+ + NADH  (mitochondrion)
   Genes: YALI0C03025g or YALI0E00264g

683. isa fatty acid
   gamma-aminobutyrate => fatty acid  (mitochondrion)

684. arabinose reductase
   H+ + L-arabinose + NADPH => L-arabinitol + NADP(+)  (cytoplasm)
   Genes: YALI0D07634g

685. arginyl-tRNA synthetase
   ATP + L-arginine + tRNA(Arg), mitchondrial => AMP + Arg-tRNA(Arg) + pyrophosphate  (mitochondrion)
   Genes: YALI0E17985g

686. protein production
   Arg-tRNA(Arg) => protein  (mitochondrion)

687. asparaginyl-tRNA synthetase, miotchondrial
   ATP + L-asparagine + tRNA(Asn), mitchondrial => AMP + Asn-tRNA(Asn) + pyrophosphate  (mitochondrion)
   Genes: YALI0E04939g

688. protein production
   Asn-tRNA(Asn) => protein  (mitochondrion)

689. aspartate kinase
   ATP + L-aspartate => 4-phospho-L-aspartate + ADP  (cytoplasm)
   Genes: YALI0D11704g

690. aspartate-semialdehyde dehydrogenase
   4-phospho-L-aspartate + H+ + NADPH => L-aspartate 4-semialdehyde + NADP(+) + phosphate  (cytoplasm)
   Genes: YALI0D13596g

691. homoserine dehydrogenase (NADH)
   H+ + L-aspartate 4-semialdehyde + NADH => L-homoserine + NAD  (cytoplasm)
   Genes: YALI0D01089g

692. homoserine kinase
   ATP + L-homoserine => ADP + H+ + O-phospho-L-homoserine  (cytoplasm)
   Genes: YALI0F13453g

693. threonine synthase
   O-phospho-L-homoserine + H2O => L-threonine + phosphate  (cytoplasm)
   Genes: YALI0F23221g

694. L-threonine deaminase
   L-threonine => 2-oxobutanoate + ammonium  (cytoplasm)
   Genes: YALI0E10307g

695. threonine aldolase
   L-threonine => acetaldehyde + L-glycine  (cytoplasm)
   Genes: YALI0A21417g

696. homoserine dehydrogenase (NADP)
   H+ + L-aspartate 4-semialdehyde + NADPH => L-homoserine + NADP(+)  (cytoplasm)
   Genes: YALI0D01089g

697. Aspartyl-tRNA synthetase
   ATP + L-aspartate + tRNA(Asp), mitchondrial => AMP + Asp-tRNA(Asp) + pyrophosphate  (mitochondrion)
   Genes: YALI0F26433g

698. protein production
   Asp-tRNA(Asp) => protein  (mitochondrion)

699. ATP adenylyltransferase
   ADP + ATP + H+ => P(1),P(4)-bis(5'-adenosyl) tetraphosphate + phosphate  (cytoplasm)
   Genes: YALI0F30349g

700. Ap4A hydrolase
   P(1),P(4)-bis(5'-adenosyl) tetraphosphate + H2O <=> 2 ADP + 2 H+  (cytoplasm)
   Genes: YALI0E32736g

701. ATP adenylyltransferase
   ADP + GTP + H+ => P1-(5'-adenosyl),P4-(5'-guanosyl) tetraphosphate + phosphate  (cytoplasm)
   Genes: YALI0F30349g

702. ATP adenylyltransferase
   GDP + GTP + H+ => P(1),P(4)-bis(5'-guanosyl) tetraphosphate + phosphate  (cytoplasm)
   Genes: YALI0F30349g

703. ATP diphosphohydrolase
   ATP + 2 H2O => AMP + 2 H+ + 2 phosphate  (cytoplasm)
   Genes: YALI0C19712g

704. bicarbonate formation
   CO2 + H2O <=> bicarbonate + H+  (mitochondrion)

705. bicarbonate formation
   CO2 + H2O <=> bicarbonate + H+  (nucleus)

706. bicarbonate formation
   CO2 + H2O <=> bicarbonate + H+  (peroxisome)

707. bicarbonate formation
   CO2 + H2O <=> bicarbonate + H+  (cytoplasm)

708. bicarbonate formation
   CO2 + H2O <=> bicarbonate + H+  (extracellular)